Target: ASAH2
Organism: Homo sapiens
Identifier: Q9NR71
Protein name: Neutral ceramidase

Regulation collected from pathway and interaction resources:
1. GATA2 (Endothelial transcription factor GATA-2) induces transcription of ASAH2 [ExTRI, NTNU.Curated; PMID 22451680]

Intercellular roles and location: extracellular, intracellular, plasma membrane, receptor, secreted, transmembrane, transmembrane predicted
NetPath pathways: Advanced glycation end-products (AGE/RAGE)